SLC2A2 (solute carrier family 2 (facilitated glucose transporter), member 2)
Signalling relations curated in SPIKE. Organism: Homo sapiens.

Upstream: FOXM1 regulates (effect not stated) SLC2A2 by transcription regulation [Ho Sui 2005, PMID 15933209]